MNXR200977: reaction in the MetaNetX namespace

Reaction: 1-hexadecanoyl-sn-glycero-3-phospho-(1'-sn-glycerol) (MNXM6605) + 1-(9Z)-octadecenoyl-2-(9Z,12Z)-octadecadienoyl-sn-glycero-3-phosphate (MNXM66670) = 1-(9Z-octadecenoyl)-sn-glycero-3-phosphate (MNXM734215) + 1-hexadecanoyl-2-(9Z,12Z-octadecadienoyl)-sn-glycero-3-phospho-(1'-sn-glycerol) (MNXM73664)
Mass and charge balanced.
Compounds:
- 1-hexadecanoyl-sn-glycero-3-phospho-(1'-sn-glycerol) (MNXM6605; chebi:75158), C22H44O9P, charge -1, SMILES CCCCCCCCCCCCCCCC(=O)OC[C@@H](O)COP(=O)([O-])OC[C@@H](O)CO
- 1-(9Z)-octadecenoyl-2-(9Z,12Z)-octadecadienoyl-sn-glycero-3-phosphate (MNXM66670; chebi:74563), C39H69O8P, charge -2, SMILES CCCCC/C=C\C/C=C\CCCCCCCC(=O)O[C@H](COC(=O)CCCCCCC/C=C\CCCCCCCC)COP(=O)([O-])[O-]
- 1-(9Z-octadecenoyl)-sn-glycero-3-phosphate (MNXM734215; chebi:74544), C21H39O7P, charge -2, SMILES CCCCCCCC/C=C\CCCCCCCC(=O)OC[C@@H](O)COP(=O)([O-])[O-]
- 1-hexadecanoyl-2-(9Z,12Z-octadecadienoyl)-sn-glycero-3-phospho-(1'-sn-glycerol) (MNXM73664; chebi:72840), C40H74O10P, charge -1, SMILES CCCCC/C=C\C/C=C\CCCCCCCC(=O)O[C@H](COC(=O)CCCCCCCCCCCCCCC)COP(=O)([O-])OC[C@@H](O)CO

The same reaction in each source database:
- Rhea 67752: 1-hexadecanoyl-2-(9Z,12Z-octadecadienoyl)-sn-glycero-3-phospho-(1'-sn-glycerol) + 1-(9Z-octadecenoyl)-sn-glycero-3-phosphate = 1-(9Z)-octadecenoyl-2-(9Z,12Z)-octadecadienoyl-sn-glycero-3-phosphate + 1-hexadecanoyl-sn-glycero-3-phospho-(1'-sn-glycerol)
